A biosynthetic gene cluster
Organism: Streptomyces albus ATCC 21838 (NCBI taxon 1888)
Biosynthetic class: saccharide (glycosyltransferase ABN43206.1 (evidence: Sequence-based prediction [doi:10.1007/s00253-008-1591-2]); glycosyltransferase ACF40863.1 (evidence: Sequence-based prediction [doi:10.1007/s00253-008-1591-2]); glycosyltransferase ACF40864.1 (evidence: Sequence-based prediction [doi:10.1007/s00253-008-1591-2]))
Locus: CP010519.1, positions 739374-760925. Evidence linking the locus to the compound: Heterologous expression [doi:10.1007/s00253-008-1591-2]; Enzymatic assays [doi:10.1007/s00253-008-1591-2]; Heterologous expression [PMID 18156784]
Annotation: completeness unknown, quality high, entry pending.

Genes, in cluster order
- SLNWT_0579 (AJE80955.1): N-acetylglucosamine-6-phosphate deacetylase
- SLNWT_0580 (AJE80956.1): SalB. predicted role: other
- SLNWT_0581 (AJE80957.1): SalC
- SLNWT_0582 (AJE80958.1): SalD
- SLNWT_0583 (AJE80959.1): SalE
- SLNWT_0584 (AJE80960.1): SalF. predicted role: biosynthetic, additional; domains NTP_transf_3
- SLNWT_0585 (AJE80961.1): response DNA binding regulatory protein
- SLNWT_0586 (AJE80962.1): hypothetical protein. predicted role: biosynthetic, additional; domains Glycos_transf_1
- SLNWT_0587 (AJE80963.1): glycosyltransferase/N-acetylglucosaminyl transferase. predicted role: biosynthetic, additional; domains Glycos_transf_1
- SLNWT_0588 (AJE80964.1): oxidoreductase/dehydrogenase. predicted role: biosynthetic, additional
- SLNWT_0589 (AJE80965.1): major facilitator superfamily transporter. predicted role: transport
- SLNWT_0590 (AJE80966.1): 2-epi-5-epi-valiolone-7-kinase. predicted role: other
- SLNWT_0591 (AJE80967.1): cyclitol dehydrogenase. predicted role: biosynthetic, additional; domains ADH_N
- SLNWT_0592 (AJE80968.1): cyclitol oxidoreductase. predicted role: biosynthetic, additional; domain order PKS_KR
- SLNWT_0593 (AJE80969.1): 2-epi-5-epi-valiolone-7-phosphate 2-epimerase
- SLNWT_0594 (AJE80970.1): phosphohexomutase/phosphatase. predicted role: biosynthetic, additional
- SLNWT_0595 (AJE80971.1): SalQ. predicted role: biosynthetic; domains salQ, ValA, DHQ_synthase
- SLNWT_0596 (AJE80972.1): NTP pyrophosphohydrolase
- SLNWT_0597 (AJE80973.1): quinone oxidoreductase. predicted role: biosynthetic, additional; domain order PKS_ER

References: doi:10.1007/s00253-008-1591-2, PMID 18156784, doi:10.1002/anie.199418441

This cluster makes salbostatin (MIBiG BGC0003066).

Compounds
- salbostatin: C13H23NO8, 321.1424 Da; SMILES C1[C@@H]([C@H]([C@@H]([C@H](O1)CO)O)O)N[C@H]2C=C([C@H]([C@@H]([C@H]2O)O)O)CO; structure evidence: NMR [doi:10.1002/anie.199418441]; database ids npatlas:NPA011456